Organism: Homo sapiens

Subunits
Neuroblast differentiation-associated protein AHNAK (AHNAK, UniProt Q09666). May be required for neuronal cell differentiation.
DNA ligase 4 (LIG4, UniProt P49917), EC 6.5.1.1. Efficiently joins single-strand breaks in a double-stranded polydeoxynucleotide in an ATP-dependent reaction. Involved in DNA non-homologous end joining (NHEJ) required for double-strand break repair and V(D)J recombination. The LIG4-XRCC4 complex is responsible for the NHEJ ligation step, and XRCC4 enhances the joining activity of LIG4. Binding of the LIG4-XRCC4 complex to DNA ends is dependent on the assembly of the DNA-dependent protein kinase complex DNA-PK to these DNA ends.
DNA repair protein XRCC4 (XRCC4, UniProt Q13426). Involved in DNA non-homologous end joining (NHEJ) required for double-strand break repair and V(D)J recombination. Binds to DNA and to DNA ligase IV (LIG4). The LIG4-XRCC4 complex is responsible for the NHEJ ligation step, and XRCC4 enhances the joining activity of LIG4. Binding of the LIG4-XRCC4 complex to DNA ends is dependent on the assembly of the DNA-dependent protein kinase complex DNA-PK to these DNA ends.

Enzyme or complex: DNA ligase IV-XRCC4-AHNK complex